Pathway figure: HSPs regulatory function in the intrinsic (A), extrinsic and caspase independent pathways to death (B)
Paper: Heat shock proteins: essential proteins for apoptosis regulation. D Lanneau, et al. J Cell Mol Med. 2008 Jun;12(3):743-761. PMC4401125, 1
Candidate Homo sapiens genes, from OCR of the figure and alias matching: BCL2, CASP7, MAPK9, CASP6, DIABLO, GATA1, PIK3CB, HSPB1, MAPK1, BAX, PIK3CA, HSP90B1, MAPK10, CASP8, BCL2L1, CAD, CASP12, MAPK3, AKT1, AKT2, APAF1, BAD, CASP4, CASP5, CASP10, PIK3CD, MAPK8, CASP9, AKT3, PIK3R6, CASP14, HSP90AB1, TRAP1, PIK3CG, HSPD1, PIK3R5, PIK3R4, CASP3, CASP1, PIK3R3, CASP2

Caption: Schematic representation of HSPs regulatory function in the intrinsic (A), extrinsic and caspase independent pathways to death (B). (A) HSPs can block the mitochondrial intrinsic pathway of apoptosis by interacting with key proteins at three levels: (i) upstream the mitochondria, thereby modulating signalling pathways (HSP70 modulates the activation of stress-activated kinases such as Akt, JNK or ERK); (ii) at the mitochondrial level, controlling the release of cytochrome c (HSP27 by its interaction with the actin, HSP70 or HSP60 with Bax, and HSP90 with Bcl2) and (iii) at the post-mitochondrial level, by blocking apoptosis by their interaction with cytochrome c (HSP27), Apaf-1 (HSP70 or HSP90) or caspase-3 (HSP27). (B) At the death receptors level, HSP70 and HSP90 can interact with RIP favoring cell survival. HSP70 (through TRAIL and FADD recruitment) and HSP90 (through FLIP) block caspase 8 activation. HSP90 and HSP70 inhibit Bid cleavage while HSP27 affects Bid mitochondrial re-distribution. At the caspase-independent pathways level, HSP70 neutralizes AIF and inhibits cathepsines release from lysosomes. AKS1 pathway is affected directly by HSP70 or through Daxx by HSP27. Inhibition: −|, activation: →.
